phosphoinositide phospholipase C
Rhea reaction RHEA:33179

Enzyme classification: EC 3.1.4.11, phosphoinositide phospholipase C
Equation: a 1,2-diacyl-sn-glycero-3-phospho-(1D-myo-inositol-4,5-bisphosphate) + H2O = 1D-myo-inositol 1,4,5-trisphosphate + a 1,2-diacyl-sn-glycerol + H(+)
Left side:
- a 1,2-diacyl-sn-glycero-3-phospho-(1D-myo-inositol-4,5-bisphosphate) [1-phosphatidyl-1D-myo-inositol 4,5-bisphosphate(5−)]: CHEBI:58456; formula C11H14O19P3R2, charge -5; SMILES *C(=O)OC[C@H](COP(=O)([O-])O[C@@H]1[C@H](O)[C@H](O)[C@@H](OP(=O)([O-])[O-])[C@H](OP(=O)([O-])[O-])[C@H]1O)OC(*)=O
- H2O [water]: CHEBI:15377; formula H2O, charge 0; SMILES O
Right side:
- 1D-myo-inositol 1,4,5-trisphosphate [1D-myo-inositol 1,4,5-trisphosphate(6−)]: CHEBI:203600; formula C6H9O15P3, charge -6; SMILES O=P([O-])([O-])O[C@@H]1[C@H](O)[C@H](O)[C@@H](OP(=O)([O-])[O-])[C@H](OP(=O)([O-])[O-])[C@H]1O
- a 1,2-diacyl-sn-glycerol [1,2-diacyl-sn-glycerol]: CHEBI:17815; formula C5H6O5R2, charge 0; SMILES [1*]C(=O)OC[C@H](CO)OC([2*])=O
- H(+) [hydron]: CHEBI:15378; formula H, charge 1; SMILES [H+]
Reaction SMILES (left to right): *C(=O)OC[C@]([H])(COP(=O)([O-])O[C@@H]1[C@H](O)[C@H](O)[C@@H](OP(=O)([O-])[O-])[C@H](OP(=O)([O-])[O-])[C@H]1O)OC(*)=O.[H]O[H]>>O=P([O-])([O-])O[C@@H]1[C@H](O)[C@H](O)[C@@H](OP(=O)([O-])[O-])[C@H](OP(=O)([O-])[O-])[C@H]1O.[1*]C(=O)OC[C@H](CO)OC([2*])=O.[H+]
Status: approved, chemically balanced.
Gene Ontology function: GO:0004435 phosphatidylinositol-4,5-bisphosphate phospholipase C activity
Cross-references: Reactome R-HSA-1112666.3; Reactome R-HSA-114689.5; Reactome R-HSA-167686.4; Reactome R-HSA-1855177.6; Reactome R-HSA-1855214.5; Reactome R-HSA-1855221.6; Reactome R-HSA-398193.2; Reactome R-HSA-399998.3; Reactome R-HSA-9717205.2; MetaCyc 3.1.4.11-RXN; KEGG R03435

Enzymes curated in Swiss-Prot (67 proteins, 17 organisms):
- Caenorhabditis elegans: egl-8, 1-phosphatidylinositol 4,5-bisphosphate phosphodiesterase beta egl-8 (G5EBH0; by similarity); plc-1, 1-phosphatidylinositol 4,5-bisphosphate phosphodiesterase epsilon-1 (G5EFI8; experimental; PMID:9497345); plc-3, 1-phosphatidylinositol 4,5-bisphosphate phosphodiesterase gamma plc-3 (Q22070; by sequence model)
- Homo sapiens (Human): PLCH2, 1-phosphatidylinositol 4,5-bisphosphate phosphodiesterase eta-2 (O75038; physiological direction left-to-right; experimental; PMID:18361507); PLCG2, 1-phosphatidylinositol 4,5-bisphosphate phosphodiesterase gamma-2 (P16885; physiological direction left-to-right; experimental; PMID:19394299, PMID:23000145); PLCG1, 1-phosphatidylinositol 4,5-bisphosphate phosphodiesterase gamma-1 (P19174; physiological direction left-to-right; by similarity); PLCD1, 1-phosphatidylinositol 4,5-bisphosphate phosphodiesterase delta-1 (P51178; physiological direction left-to-right; experimental; PMID:15331768, PMID:7890667, PMID:9188725); PLCB2, 1-phosphatidylinositol 4,5-bisphosphate phosphodiesterase beta-2 (Q00722; physiological direction left-to-right; experimental; PMID:9188725); PLCB3, 1-phosphatidylinositol 4,5-bisphosphate phosphodiesterase beta-3 (Q01970; physiological direction left-to-right; experimental; PMID:20966218, PMID:37172014, PMID:37991948, PMID:9188725); PLCB4, 1-phosphatidylinositol 4,5-bisphosphate phosphodiesterase beta-4 (Q15147; physiological direction left-to-right; by similarity); PLCH1, 1-phosphatidylinositol 4,5-bisphosphate phosphodiesterase eta-1 (Q4KWH8; physiological direction left-to-right; experimental; PMID:15702972); PLCZ1, 1-phosphatidylinositol 4,5-bisphosphate phosphodiesterase zeta-1 (Q86YW0; physiological direction left-to-right; by similarity); PLCD3, 1-phosphatidylinositol 4,5-bisphosphate phosphodiesterase delta-3 (Q8N3E9; physiological direction left-to-right; experimental; PMID:10336610); PLCD4, 1-phosphatidylinositol 4,5-bisphosphate phosphodiesterase delta-4 (Q9BRC7; physiological direction left-to-right; experimental; PMID:15140260); PLCB1, 1-phosphatidylinositol 4,5-bisphosphate phosphodiesterase beta-1 (Q9NQ66; physiological direction left-to-right; experimental; PMID:9188725); PLCE1, 1-phosphatidylinositol 4,5-bisphosphate phosphodiesterase epsilon-1 (Q9P212; experimental; PMID:11022047, PMID:11022048)
- Mus musculus (Mouse): Plch2, 1-phosphatidylinositol 4,5-bisphosphate phosphodiesterase eta-2 (A2AP18; physiological direction left-to-right; experimental; PMID:15899900); Plcb2, 1-phosphatidylinositol 4,5-bisphosphate phosphodiesterase beta-2 (A3KGF7; physiological direction left-to-right; by similarity); Plcb3, 1-phosphatidylinositol 4,5-bisphosphate phosphodiesterase beta-3 (P51432; physiological direction left-to-right; by similarity); Plch1, 1-phosphatidylinositol 4,5-bisphosphate phosphodiesterase eta-1 (Q4KWH5; physiological direction left-to-right; by similarity); Plcg1, 1-phosphatidylinositol 4,5-bisphosphate phosphodiesterase gamma-1 (Q62077; physiological direction left-to-right; by similarity); Plcg2, 1-phosphatidylinositol 4,5-bisphosphate phosphodiesterase gamma-2 (Q8CIH5; physiological direction left-to-right; by similarity); Plcd3, 1-phosphatidylinositol 4,5-bisphosphate phosphodiesterase delta-3 (Q8K2J0; physiological direction left-to-right; experimental; PMID:21187285); Plcd4, 1-phosphatidylinositol 4,5-bisphosphate phosphodiesterase delta-4 (Q8K3R3; physiological direction left-to-right; by similarity); Plcz1, 1-phosphatidylinositol 4,5-bisphosphate phosphodiesterase zeta-1 (Q8K4D7; physiological direction left-to-right; experimental; PMID:16000311); Plce1, 1-phosphatidylinositol 4,5-bisphosphate phosphodiesterase epsilon-1 (Q8K4S1; experimental; PMID:12752375); Plcd1, 1-phosphatidylinositol 4,5-bisphosphate phosphodiesterase delta-1 (Q8R3B1; physiological direction left-to-right; by similarity); Plcb1, 1-phosphatidylinositol 4,5-bisphosphate phosphodiesterase beta-1 (Q9Z1B3; physiological direction left-to-right; by similarity)
- Rattus norvegicus (Rat): Plcb2, 1-phosphatidylinositol 4,5-bisphosphate phosphodiesterase beta-2 (O89040; physiological direction left-to-right; by similarity); Plcg1, 1-phosphatidylinositol 4,5-bisphosphate phosphodiesterase gamma-1 (P10686; physiological direction left-to-right; experimental; PMID:7531435); Plcb1, 1-phosphatidylinositol 4,5-bisphosphate phosphodiesterase beta-1 (P10687; physiological direction left-to-right; experimental; PMID:8454637); Plcd1, 1-phosphatidylinositol 4,5-bisphosphate phosphodiesterase delta-1 (P10688; physiological direction left-to-right; experimental; PMID:16000311); Plcg2, 1-phosphatidylinositol 4,5-bisphosphate phosphodiesterase gamma-2 (P24135; physiological direction left-to-right; by similarity); Plcz1, 1-phosphatidylinositol 4,5-bisphosphate phosphodiesterase zeta-1 (Q5FX52; physiological direction left-to-right; by similarity); Plcd4, 1-phosphatidylinositol 4,5-bisphosphate phosphodiesterase delta-4 (Q62711; physiological direction left-to-right; experimental; PMID:8550586); Plcb3, 1-phosphatidylinositol 4,5-bisphosphate phosphodiesterase beta-3 (Q99JE6; physiological direction left-to-right; experimental; PMID:8454637); Plce1, 1-phosphatidylinositol 4,5-bisphosphate phosphodiesterase epsilon-1 (Q99P84; experimental; PMID:11179219); Plcb4, 1-phosphatidylinositol 4,5-bisphosphate phosphodiesterase beta-4 (Q9QW07; physiological direction left-to-right; by similarity)
- Saccharomyces cerevisiae (strain ATCC 204508 / S288c) (Baker's yeast): PLC1, 1-phosphatidylinositol 4,5-bisphosphate phosphodiesterase 1 (P32383; physiological direction left-to-right; experimental; PMID:8395015)
- Arabidopsis thaliana (Mouse-ear cress): PLC1, Phosphoinositide phospholipase C 1 (Q39032); PLC2, Phosphoinositide phospholipase C 2 (Q39033); PLC3, Phosphoinositide phospholipase C 3 (Q56W08); PLC9, Phosphoinositide phospholipase C 9 (Q6NMA7); PLC6, Phosphoinositide phospholipase C 6 (Q8GV43); PLC4, Phosphoinositide phospholipase C 4 (Q944C1); PLC5, Phosphoinositide phospholipase C 5 (Q944C2); PLC7, Phosphoinositide phospholipase C 7 (Q9LY51); PLC8, Phosphoinositide phospholipase C 8 (Q9STZ3)
- Bos taurus (Bovine): PLCG1, 1-phosphatidylinositol 4,5-bisphosphate phosphodiesterase gamma-1 (P08487; physiological direction left-to-right; by similarity); PLCB1, 1-phosphatidylinositol 4,5-bisphosphate phosphodiesterase beta-1 (P10894; physiological direction left-to-right; by similarity); PLCD1, 1-phosphatidylinositol 4,5-bisphosphate phosphodiesterase delta-1 (P10895; physiological direction left-to-right; by similarity); PLCD4, 1-phosphatidylinositol 4,5-bisphosphate phosphodiesterase delta-4 (P21671; physiological direction left-to-right; by similarity); PLCB4, 1-phosphatidylinositol 4,5-bisphosphate phosphodiesterase beta-4 (Q07722; physiological direction left-to-right; curator inference; PMID:8407970); PLCZ1, 1-phosphatidylinositol 4,5-bisphosphate phosphodiesterase zeta-1 (Q1RML2; physiological direction left-to-right; by similarity)
- Candida albicans (Yeast): PLC1, 1-phosphatidylinositol 4,5-bisphosphate phosphodiesterase 1 (O13433)
- Danio rerio (Zebrafish) (Brachydanio rerio): plcd3a, 1-phosphatidylinositol 4,5-bisphosphate phosphodiesterase delta-3-A (A5D6R3; physiological direction left-to-right; by similarity)
- Dictyostelium discoideum (Social amoeba): plc, 1-phosphatidylinositol 4,5-bisphosphate phosphodiesterase (Q02158)
- Drosophila melanogaster (Fruit fly): norpA, 1-phosphatidylinositol 4,5-bisphosphate phosphodiesterase (P13217; by similarity); Plc21C, 1-phosphatidylinositol 4,5-bisphosphate phosphodiesterase classes I and II (P25455)
- Gallus gallus (Chicken): PLCZ1, 1-phosphatidylinositol 4,5-bisphosphate phosphodiesterase zeta-1 (Q2VRL0; physiological direction left-to-right; by similarity)
- Macaca fascicularis (Crab-eating macaque) (Cynomolgus monkey): PLCD4, 1-phosphatidylinositol 4,5-bisphosphate phosphodiesterase delta-4 (Q4R6L3; physiological direction left-to-right; by similarity); PLCZ1, 1-phosphatidylinositol 4,5-bisphosphate phosphodiesterase zeta-1 (Q95JS1; physiological direction left-to-right; by similarity)
- Pongo abelii (Sumatran orangutan) (Pongo pygmaeus abelii): PLCD4, 1-phosphatidylinositol 4,5-bisphosphate phosphodiesterase delta-4 (Q5RET0; physiological direction left-to-right; by similarity)
- Schizosaccharomyces pombe (strain 972 / ATCC 24843) (Fission yeast): plc1, 1-phosphatidylinositol 4,5-bisphosphate phosphodiesterase 1 (P40977)
- Sus scrofa (Pig): PLCZ, 1-phosphatidylinositol 4,5-bisphosphate phosphodiesterase zeta-1 (Q7YRU3; physiological direction left-to-right; by similarity); PLCD4, 1-phosphatidylinositol 4,5-bisphosphate phosphodiesterase delta-4 (Q8SPR7; physiological direction left-to-right; by similarity)
- Xenopus laevis (African clawed frog): plcd4, 1-phosphatidylinositol 4,5-bisphosphate phosphodiesterase delta-4 (Q32NH8; physiological direction left-to-right; by similarity)

Literature: PMID:7890667, PMID:8454637, PMID:15509571, PMID:21187285, PMID:9915823, PMID:10336610, PMID:15817490, PMID:9188725, PMID:15899900, PMID:8550586, PMID:15140260, PMID:7531435, PMID:18361507, PMID:8395015, PMID:23000145
